Relations between molecules in a Homo sapiens pathway from PathBank.
The pairs below are inferred automatically from reactions and complexes. Any citations are for those, not for the pair itself.

- histamine affects HRH1 [PMID 2419744, 11238657, 12147327, 16354729, 18360087, 23333628].
- 1-phosphatidyl-1D-myo-inositol 4,5-bisphosphate is consumed under control of PLCB1 [PMID 11672421, 11752597, 15219998, 15343367, 17376402].
- 1-phosphatidyl-1D-myo-inositol 4,5-bisphosphate is used to produce 1D-myo-inositol 1,4,5-trisphosphate [PMID 7486687, 10579907, 11399424, 11672421, 11752597, 13678960 and 5 more]; 1,2-diacyl-sn-glycerol.
- PLCB1 controls production of 1D-myo-inositol 1,4,5-trisphosphate [PMID 1319997, 1328213, 1708307, 2558572, 3144974, 7683662 and 35 more]; 1,2-diacyl-sn-glycerol [PMID 1333955, 1374290, 1376928, 1599430, 1644792, 1705565 and 20 more].
- ITPR1 controls transport of the chemical calcium(2+) [PMID 1693919, 11413485, 12471263, 15545263, 16920709, 17429043 and 5 more].
- Found in complexes with one another: GNAQ, GNB1, GNG2, HRH1 [PMID 7972043, 9238069, 10518015, 15004227, 15782186, 16099817 and 3 more].
- GNAQ interacts with PLCB1 [PMID 11753430, 12193606, 16754659].
- NFKB1 interacts with PRKCB.

Genes (8): GNAQ, GNB1, GNG2, HRH1, ITPR1, NFKB1, PLCB1, PRKCB
Small molecules (5): 1,2-diacyl-sn-glycerol; 1-phosphatidyl-1D-myo-inositol 4,5-bisphosphate; 1D-myo-inositol 1,4,5-trisphosphate; calcium(2+); histamine

Pathway: Betahistine H1-Antihistamine Action